Selenocysteinyl-tRNA(Sec) biosynthesis in Paracidovorax citrulli (strain AAC00-1) (Acidovorax citrulli)

Class: Aminoacyl-tRNA biosynthesis

Sub-pathway: L-seryl-tRNA(Sec) from L-serine and tRNA(Sec)
Step 1 of 1: Serine--tRNA ligase, gene serS (Aave_3767), UniProt A1TTM6, EC 6.1.1.11
  tRNA(Ser) + L-serine + ATP = L-seryl-tRNA(Ser) + AMP + diphosphate + H(+) [RHEA:12292]
  tRNA(Sec) + L-serine + ATP = L-seryl-tRNA(Sec) + AMP + diphosphate + H(+) [RHEA:42580]
  Location: Cytoplasm
  Evidence for the pathway: by sequence model
